# Flot2 (flotillin 2)

Organism: Rattus norvegicus
Source: PhosphoSitePlus regulatory sites

Modified sites with a known effect (4):
- Y24 phosphorylation: GGCCGSDyKQYVFGG | domain Band_7 | process: cell motility, altered; cytoskeletal reorganization | PMID 17213334
- Y27 phosphorylation: CGSDYKQyVFGGWAW | domain Band_7 | function: intracellular localization | process: cell motility, altered; cytoskeletal reorganization | PMID 17213334
- Y124 phosphorylation: TLTVEQIyQDRDQFA | domain Band_7 | process: cell motility, altered; cytoskeletal reorganization | PMID 17213334
- Y163 phosphorylation: DVYDKVDyLSSLGKT | domain Band_7 | function: molecular association, regulation; intracellular localization | process: cell motility, altered; cytoskeletal reorganization | protein binding: FLOT1 (induced) | PMID 17213334; 19318123

Protein type: Cell adhesion
UniProt: Q9Z2S9
